hsa-miR-4760-5p
Mus musculus, miRTarBase

Content: experimentally tested microRNA to target interactions; genes are those of the organism named

Weak evidence from HITS-CLIP聽, PMID 24038734 (1):
- Anxa4 (annexin A4)
